Type: protein
Organism: Homo sapiens

Curated causal relations that act on it:
SHOX (Short stature homeobox protein) increases the expression of [this protein] by transcriptional regulation (indirect).
  Evidence (PMID 17881654; Homo sapiens): The ability of SHOX to transactivate the [this protein] endogenous promoter was demonstrated in luciferase reporter assays using serial deletions of the [this protein] promotor region. Binding of SHOX to the [this protein] promoter was also demonstrated in vivo by chromatin fixation and immunoprecipitation. We also demonstrate the lack of promoter activation in two SHOX mutants from patients with Leri-Weill syndrome.

XBP1 (X-box-binding protein 1) increases the expression of [this protein] by transcriptional regulation (indirect).
  Evidence (PMID 20170659; Homo sapiens): The promoter assay with overexpression of sXBP1 or norepinephrine showed that the proximal AP1/CRE-like element in the promoter region of BNP was critical for transcriptional regulation of BNP by sXBP1.

NFKB1 (Nuclear factor NF-kappa-B p105 subunit) acts, with unknown effect, on [this protein] by transcriptional regulation (indirect).
  Evidence (PMID 15837525): In comparison to the ANF gene, less is known about BNP promoter consensus elements that regulate gene expression by mechanical or neurohumoral agonists. A number of cis-acting elements for GATA, Nkx2.5, NF-kappaB and TEF transcription factors have recently been identified within the BNP promoter that regulate BNP expression in response to specific agonists. This review focuses on the information available regarding cis-acting determinants responsible for inducible BNP transcription.

NKX2-5 (Homeobox protein Nkx-2.5) acts, with unknown effect, on [this protein] by transcriptional regulation (indirect).
  Evidence (PMID 15837525): In comparison to the ANF gene, less is known about BNP promoter consensus elements that regulate gene expression by mechanical or neurohumoral agonists. A number of cis-acting elements for GATA, Nkx2.5, NF-kappaB and TEF transcription factors have recently been identified within the BNP promoter that regulate BNP expression in response to specific agonists. This review focuses on the information available regarding cis-acting determinants responsible for inducible BNP transcription.

RELA (Transcription factor p65) acts, with unknown effect, on [this protein] by transcriptional regulation (indirect).
  Evidence (PMID 15837525): In comparison to the ANF gene, less is known about BNP promoter consensus elements that regulate gene expression by mechanical or neurohumoral agonists. A number of cis-acting elements for GATA, Nkx2.5, NF-kappaB and TEF transcription factors have recently been identified within the BNP promoter that regulate BNP expression in response to specific agonists. This review focuses on the information available regarding cis-acting determinants responsible for inducible BNP transcription.

TEF (Thyrotroph embryonic factor) acts, with unknown effect, on [this protein] by transcriptional regulation (indirect).
  Evidence (PMID 15837525): In comparison to the ANF gene, less is known about BNP promoter consensus elements that regulate gene expression by mechanical or neurohumoral agonists. A number of cis-acting elements for GATA, Nkx2.5, NF-kappaB and TEF transcription factors have recently been identified within the BNP promoter that regulate BNP expression in response to specific agonists. This review focuses on the information available regarding cis-acting determinants responsible for inducible BNP transcription.

Regulated entity: NPPB
Identifier: P16860
Protein name: Natriuretic peptides B